Compound: 3-Acetylmorphine
KEGG compound C11778
Also called: O(3)-Monoacetylmorphine

## Properties
  Formula: C19H21NO4
  Exact mass: 327.1471
  Mol weight: 327.3743

## Cross-references
  CAS: 5140-28-3
  PubChem: 13942
  ChEBI: 1445
  NIKKAJI: J276.364H
